1,2-Diamino-4-nitrobenzene
KEGG compound C19384

[Properties]
- Formula: C6H7N3O2
- Exact mass: 153.0538
- Mol weight: 153.14

[Cross-references]
- CAS: 99-56-9
- PubChem: 124490056
- ChEBI: 67116
